Reaction: N(2)-phenylacetyl-L-glutamine (MNXM730885) [side 1] = N(2)-phenylacetyl-L-glutamine (MNXM730885) [side 2]
Mass and charge balanced. Transport between compartments.
Compounds:
- N(2)-phenylacetyl-L-glutamine (MNXM730885; chebi:58310), C13H15N2O4, charge -1, SMILES NC(=O)CC[C@H](NC(=O)CC1=CC=CC=C1)C(=O)[O-]

The same reaction in each source database:
- BiGG: Alpha-N-Phenylacetyl-L-glutamine [model boundary] = Alpha-N-Phenylacetyl-L-glutamine [extracellular]
- BiGG: Alpha-N-Phenylacetyl-L-glutamine [extracellular] = Alpha-N-Phenylacetyl-L-glutamine [cytosol]
- VMH: (2S)-4-carbamoyl-2-(2-phenylacetamido)butanoate [cytosol] => (2S)-4-carbamoyl-2-(2-phenylacetamido)butanoate [extracellular]

Names: Alpha-N-Phenylacetyl-L-glutamine exchange; PHEACGLN extracellular transport via diffusion

Source identifiers: BiGG EX_pheacgln_e, BiGG PHEACGLNt, VMH PHEACGLNt
MetaNetX MNXR102621
